Pathway figure: Schematic diagram of Kaposi’s sarcoma herpesvirus (HHV8) oncoproteins affecting p53 signaling pathways
Paper: Human Oncoviruses and p53 Tumor Suppressor Pathway Deregulation at the Origin of Human Cancers. Maria Lina Tornesello, et al. Cancers (Basel). 2018 Jul;10(7):213. PMC6071257, F3

Caption: Schematic diagram of Kaposi’s sarcoma herpesvirus (HHV8) oncoproteins affecting p53 signaling pathways. K-bZIP, basic region–leucine zipper.
